laromustine
Homo sapiens, Comparative Toxicogenomics Database, MeSH C483604

Laromustine analog results in decreased activity of protein:
- MGMT (PMID 14704831)

Interactions in context:
- MGMT protein results in decreased susceptibility to laromustine analog (PMID 14685775, 20654586)
